NFATC2: innate immunity interactions
Curated in InnateDB. Organism: Homo sapiens.

- APOBEC3F interacts with NFATC2 (physical association; APOBEC3F dna). chromatin immunoprecipitation assay, T cell, T-lymphoblastic leukemia cell line, PMID 21078663
- CX3CR1 interacts with NFATC2 (physical association; CX3CR1 dna). chromatin immunoprecipitation assay, mononuclear cell, peripheral blood, PMID 15347678
- Complex of 3 interactors (physical association). electrophoretic mobility supershift assay, T cell, leukemia cell line, PMID 12218129
- Complex of 3 interactors (physical association). pull down, PMID 20557936
- Complex of 3 interactors (physical association; EGR1 dna). pull down, T cell, T-lymphocyte cell line, PMID 12560487
- Complex of 3 interactors (physical interaction; Il2 dna). electrophoretic mobility shift assay, PMID 11485737
- Complex of 3 interactors (physical interaction; Il4 dna). electrophoretic mobility shift assay, PMID 11485737
- Complex of 3 interactors (physical interaction; TNF dna). DNase I footprinting, PMID 16027109
- EGR1 interacts with NFATC2 (physical association; EGR1 dna). anti bait coimmunoprecipitation, T cell, T-lymphocyte cell line, PMID 19915002; pull down, PMID 12560487
- EGR4 interacts with NFATC2 (physical association). pull down, PMID 12560487
- ELF1 physically interacts with NFATC2 (physical interaction). pull down, PMID 9094628
- GATA3 interacts with NFATC2 (physical association). anti bait coimmunoprecipitation, lymphocyte, T-lymphocyte cell line, PMID 22226971
- GATA3 interacts with NFATC2 (physical association; NFATC2 dna). chromatin immunoprecipitation assay, T-helper 1 cell, peripheral blood, PMID 23232398
- IL13 interacts with NFATC2 (physical association; IL13 dna). chromatin immunoprecipitation assay, lymphocyte, T-lymphocyte cell line, PMID 22226971
- IL2 interacts with NFATC2 (physical association; IL2 dna). unspecified method, PMID 8441422; chromatin immunoprecipitation assay, T cell, T-lymphocyte cell line, PMID 20557936
- IL2 physically interacts with NFATC2 (physical interaction; IL2 dna). electrophoretic mobility shift assay, PMID 12560487
- IL4 interacts with NFATC2 (physical association; IL4 dna). unspecified method, PMID 8524816; unspecified method, PMID 10772943; chromatin immunoprecipitation assay, lymphocyte, T-lymphocyte cell line, PMID 22226971
- IRF4 interacts with NFATC2 (physical association). unspecified method, PMID 12218129; electrophoretic mobility supershift assay, T cell, leukemia cell line, PMID 12218129; chromatin immunoprecipitation assays, T cell, leukemia cell line, PMID 12218129
- NFATC1 interacts with NFATC2 (physical association; NFATC1 dna). chromatin immunoprecipitation assays, T cell, peripheral blood, PMID 19564342
- NFATC2 interacts with CD40LG (physical association; CD40LG dna). electrophoretic mobility supershift assay, T cell, T-lymphocyte cell line, PMID 16393964; chromatin immunoprecipitation assays, T cell, peripheral blood, PMID 16393964
- NFATC2 interacts with Cd40lg (physical association; Cd40lg dna). electrophoretic mobility supershift assay, T cell, T-lymphocyte cell line, PMID 11254715
- NFATC2 interacts with IL10 (physical association; IL10 dna). chromatin immunoprecipitation assay, B cell, peripheral blood, PMID 21398617
- NFATC2 interacts with Lpin1 (physical association). anti tag coimmunoprecipitation, fibroblast, kidney cell line, PMID 20392859
- NFATC2 interacts with TNF (transcriptional regulation; TNF dna). electrophoretic mobility shift assay, PMID 12560487
- NFATC2 interacts with USP22 (physical association). anti tag coimmunoprecipitation, epithelial cell, embryonic kidney cell line, PMID 24561192; affinity chromatography technology, PMID 24561192
- NFATC2 physically interacts with JUN (physical interaction). pull down, PMID 20557936
- TBX21 interacts with NFATC2 (physical association; NFATC2 dna). chromatin immunoprecipitation assay, T-helper 1 cell, peripheral blood, PMID 23232398